Organism: Homo sapiens

Regulation collected from pathway and interaction resources:
- AR (Androgen receptor) regulates transcription of [this gene product] [HTRIdb; PMID 20610535]
- FOXP3 (Forkhead box protein P3) regulates transcription of [this gene product] [HTRIdb; PMID 20554955]

Intercellular roles and location: intracellular

Target: GOLGA8IP
Identifier: A6NC78
Protein name: Putative golgin subfamily A member 8I